NIBAN2: pathway-derived functional interactions
Reactome functional interaction network. Organism: Homo sapiens.

- NIBAN2 is acted on by [expression control] EP300, FOS, NR3C1, SMARCA4, SMARCB1, SMARCC1, STAT3, TFAP2A.